Potassium channel subfamily K member 1 (gene KCNK1, UniProt O00180, HMDBP10851, locus 1q42-q43); also called Inward rectifying potassium channel protein TWIK-1, Potassium channel KCNO1

Organism: Homo sapiens
Location: Membrane; Multi-pass membrane protein (Potential)
General function: Involved in potassium channel activity
Specific function: Weakly inward rectifying potassium channel
Domains: Ion_trans_2 (PF07885)

Pathways:
Acebutolol Action Pathway (SMP00296); Alprenolol Action Pathway (SMP00297); Amiodarone Action Pathway (SMP00665); Amlodipine Action Pathway (SMP00376); Arbutamine Action Pathway (SMP00664); Atenolol Action Pathway (SMP00298); Betaxolol Action Pathway (SMP00299); Bevantolol Action Pathway (SMP00668); Bisoprolol Action Pathway (SMP00300); Bopindolol Action Pathway (SMP00657); Bupranolol Action Pathway (SMP00670); Carteolol Action Pathway (SMP00658); Carvedilol Action Pathway (SMP00367); Diltiazem Action Pathway (SMP00359); Disopyramide Action Pathway (SMP00325); Dobutamine Action Pathway (SMP00662); Epinephrine Action Pathway (SMP00661); Esmolol Action Pathway (SMP00301); Felodipine Action Pathway (SMP00377); Flecainide Action Pathway (SMP00331); Fosphenytoin (Antiarrhythmic) Action Pathway (SMP00326); Ibutilide Action Pathway (SMP00332); Isoprenaline Action Pathway (SMP00663); Isradipine Action Pathway (SMP00378); Labetalol Action Pathway (SMP00368); Levobunolol Action Pathway (SMP00666); Lidocaine (Antiarrhythmic) Action Pathway (SMP00328); Metipranolol Action Pathway (SMP00667); Metoprolol Action Pathway (SMP00302); Mexiletine Action Pathway (SMP00329); Muscle/Heart Contraction (SMP00588); Nadolol Action Pathway (SMP00303); Nebivolol Action Pathway (SMP00366); Nifedipine Action Pathway (SMP00379); Nimodipine Action Pathway (SMP00380); Nisoldipine Action Pathway (SMP00381); Nitrendipine Action Pathway (SMP00382); Oxprenolol Action Pathway (SMP00304); Penbutolol Action Pathway (SMP00305); Phenytoin (Antiarrhythmic) Action Pathway (SMP00327); Pindolol Action Pathway (SMP00306); Practolol Action Pathway (SMP00669); Procainamide (Antiarrhythmic) Action Pathway (SMP00324); Propranolol Action Pathway (SMP00307); Quinidine Action Pathway (SMP00323); Sotalol Action Pathway (SMP00660); Timolol Action Pathway (SMP00659); Tocainide Action Pathway (SMP00330); Verapamil Action Pathway (SMP00375)

Associated metabolites:
Potassium; Ibutilide (PMID 15926871, 9257085); Quinidine (PMID 8605869, 9003761)

Gene Ontology:
Component: cell part; integral to membrane; intrinsic to membrane; membrane; membrane part
Function: transporter activity; potassium channel activity; cation channel activity; ion channel activity; ion transmembrane transporter activity; substrate-specific transmembrane transporter activity; transmembrane transporter activity
Process: monovalent inorganic cation transport; potassium ion transport; establishment of localization; cation transport; ion transport; transport

References:
PMID 15489334, PMID 16710414, PMID 8605869, PMID 9462864, PMID 9362344